Published model iCR744: Riboflavin metabolism
Organism: an organism that the file does not name
1 reaction and 1 gene.
The model file names no subsystems; reactions are grouped by the subsystem or pathway that their identifiers have in BiGG, VMH, KEGG or MetaCyc, so a group may be only a fragment of its pathway.

- gtp + 3 h2o → 25dhpp + for + 2 h + ppi in the cytoplasm. GTP cyclohydrolase II, encoded by Rfer_2668.